Organism: Saccharolobus islandicus (strain M.16.4 / Kamchatka #3) (Sulfolobus islandicus)

Sub-pathway: sn-glycerol 3-phosphate from glycerol
Step 1 of 1: Glycerol kinase, gene glpK (M164_0539), UniProt C4KEH1, EC 2.7.1.30
  glycerol + ATP = sn-glycerol 3-phosphate + ADP + H(+) [RHEA:21644]
  Evidence for the pathway: by sequence model

Pathway: glycerol degradation via glycerol kinase pathway (polyol metabolism) in Saccharolobus islandicus (strain M.16.4 / Kamchatka #3) (Sulfolobus islandicus).
